PI3K–AKT–mTOR signaling cascade and other related pathways involved in FCD
Genomic and Epigenetic Advances in Focal Cortical Dysplasia Types I and II: A Scoping Review. Joana Jesus-Ribeiro, et al. Front Neurosci. 2020;14:580357. PMC7862327, F3

Schematic representation of the PI3K–AKT–mTOR signaling cascade and other related pathways involved in FCD. The GATOR1 (Gap Activity Toward Rags 1) complex inhibits mTORC1 in amino acid deprivation conditions. Genes encoding proteins reported in patients with focal cortical dysplasias are colored in red. Rapamycin (sirolimus) is an effective inhibitor of mTORC1 via FKBP12 (Iffland and Crino, ; Marsan and Baulac, ; Jesus-Ribeiro et al., ; Zhang et al., ). InsR, insulin receptor; IRS1, insulin receptor substrate 1; PTEN, phosphatase and tensin homolog protein; AKT, protein kinase B; TSC1/2, tuberous sclerosis complex subunit 1/2; Rheb, GTPase Ras homolog enriched in brain; DEPDC5, DEP domain containing 5; NPRL 2/3, nitrogen permease regulator-like 2 and 3; DEPTOR, DEP domain-containing mTOR-interacting protein; AMPK, AMP-activated protein kinase; MAPK, mitogen-activated protein kinase pathway; S6K1, p70 ribosomal protein S6 kinase ½; 4E-BP1, eukaryotic translation initiation factor 4E binding protein 1; RAB6B, Ras-related protein Rab-6B, Ral, Ras-like proto-oncogene, HTR6, 5-hydroxytryptamine receptor 6, FKBP12, FK506-binding protein-12.

Automatic matches of the figure's words to Homo sapiens gene names (unchecked): GRB2, IRS1, PTEN, PDPK1, RALGDS, TSC1, TSC2, PLD1, RHEB, DEPTOR, DEPDC5, NPRL2, NPRL3, EIF4E, INSR, HTR6
Automatic matches of the figure's words to Mus musculus gene names (unchecked): Grb2, Irs1, ras, Pten, Pdpk1, Ralgds, Mtor, Tsc1, Apk, Tsc2, Pld1, Rheb, Deptor, Depdc5, Nprl2, Nprl3, Eif4e, Insr, Htr6
